4-coumaroyl-3',4'-dihydroxyphenyllactate (cpd24675) in ModelSEED biochemistry

formula C18H15O7, charge -1, mass 344.0; SMILES O=C(/C=C/c1ccc(O)cc1)O[C@H](Cc1ccc(O)c(O)c1)C(=O)[O-]; InChIKey KIMHJUCTTIEANQ-KZJSRBBCSA-M

Synonyms: 4-coumaroyl-3',4'-dihydroxyphenyllactic acid

MetaCyc CPD-6978

Formed in:
- NADPH + O2 + H+ + 4-coumaroyl-4'-hydroxyphenyllactate => H2O + NADP + 4-coumaroyl-3',4'-dihydroxyphenyllactate (rxn24339)
- O2 + Reduced flavin + 4-coumaroyl-4'-hydroxyphenyllactate <=> H2O + H+ + Flavin + 4-coumaroyl-3',4'-dihydroxyphenyllactate (rxn43346)
Consumed in:
- NADPH + O2 + H+ + 4-coumaroyl-3',4'-dihydroxyphenyllactate => H2O + NADP + Rosmarinate (rxn24340)
- O2 + Reduced flavin + 4-coumaroyl-3',4'-dihydroxyphenyllactate <=> H2O + H+ + Rosmarinate + Flavin (rxn45232)